One subsystem of iAM_Pc455, a genome-scale metabolic model of Plasmodium cynomolgi strain B: 55 reactions and 41 genes.
The model file names no subsystems; reactions are grouped by the subsystem or pathway that their identifiers have in BiGG, VMH, KEGG or MetaCyc, so a group may be only a fragment of its pathway.

1. Chorismate pyruvate lyase, EC 4.1.3.40
   Chorismate -> 4-Hydroxybenzoate + Pyruvate  (cytosol)
   Rhea 16508, 16505; KEGG R01302; MetaNetX MNXR96711

2. 6-hydroxymethyl-dihydropterin pyrophosphokinase, EC 2.7.6.3
   6-hydroxymethyl dihydropterin + ATP -> 6-hydroxymethyl-dihydropterin pyrophosphate + AMP + H+  (cytosol)
   Genes: PCYB_143740
   Rhea 11413, 11412; KEGG R03503; MetaNetX MNXR100694

3. Dihydropteroate synthase, EC 2.5.1.15
   4-Aminobenzoate + 6-hydroxymethyl-dihydropterin pyrophosphate -> Dihydropteroate + Diphosphate  (cytosol)
   Genes: PCYB_143740
   Rhea 19950, 19949; KEGG R03067; MetaNetX MNXR140085

4. Dihydrofolate synthase, EC 6.3.2.12, 6.3.2.17
   ATP + Dihydropteroate + L-Glutamate -> ADP + 7,8-Dihydrofolate + H+ + Phosphate  (cytosol)
   Genes: PCYB_123800
   Rhea 23585, 23587; KEGG R02237; MetaNetX MNXR140043

5. Dihydrofolate reductase, EC 1.5.1.3
   7,8-Dihydrofolate + H+ + Nicotinamide adenine dinucleotide phosphate - reduced <-> Nicotinamide adenine dinucleotide phosphate + 5,6,7,8-Tetrahydrofolate  (cytosol)
   Genes: PCYB_053150
   Rhea 15010, 15009; KEGG R00939; MetaNetX MNXR97401

6. Isochorismate synthase, EC 5.4.4.2
   Chorismate <-> Isochorismate  (cytosol)
   Rhea 18986, 18985; KEGG R01717; MetaNetX MNXR100784

7. 2-succinyl-5-enolpyruvyl-6-hydroxy-3-cyclohexene-1-carboxylate synthase, EC 2.2.1.9
   2-Oxoglutarate + H+ + Isochorismate -> 2-succinyl-5-enolpyruvyl-6-hydroxy-3-cyclohexene-1-carboxylate + CO2  (cytosol)
   Rhea 25593, 25596; KEGG R08165; MetaNetX MNXR104329

8. 2-succinyl-6-hydroxy-2,4-cyclohexadiene 1-carboxylate synthase, EC 4.2.99.20
   2-succinyl-5-enolpyruvyl-6-hydroxy-3-cyclohexene-1-carboxylate -> 2-Succinyl-6-hydroxy-2,4-cyclohexadiene-1-carboxylate + Pyruvate  (cytosol)
   Rhea 25598, 25600; KEGG R08166; MetaNetX MNXR111742

9. O-succinylbenzoate-CoA synthase, EC 4.2.1.113
   2-Succinyl-6-hydroxy-2,4-cyclohexadiene-1-carboxylate -> H2O + O-Succinylbenzoate  (cytosol)
   Rhea 10196, 10199; KEGG R04031; MetaNetX MNXR108605

10. O-succinylbenzoate-CoA ligase, EC 6.2.1.26
   ATP + Coenzyme A + O-Succinylbenzoate -> AMP + Diphosphate + O-Succinylbenzoyl-CoA  (cytosol)
   Rhea 17012, 17011; KEGG R04030; MetaNetX MNXR104612

11. 1,4-dihydroxy-2-napthoyl-CoA synthase
   H+ + O-Succinylbenzoyl-CoA -> 1,4-dihydroxy-2-napthoyl-CoA + H2O  (cytosol)
   MetaNetX MNXR97412

12. 1,4-dihydroxy-2-napthoyl-CoA thioesterase
   1,4-dihydroxy-2-napthoyl-CoA + H2O -> Coenzyme A + 1,4-Dihydroxy-2-naphthoate + H+  (cytosol)
   MetaNetX MNXR97413

13. Isopentenyl-diphosphate D-isomerase, EC 5.3.3.2
   Isopentenyl diphosphate <-> Dimethylallyl diphosphate  (cytosol)
   Rhea 23286, 23287; KEGG R01123; MetaNetX MNXR100796

14. Dimethylallyltranstransferase, EC 2.5.1.1
   Dimethylallyl diphosphate + Isopentenyl diphosphate -> Geranyl diphosphate + Diphosphate  (cytosol)
   Genes: PCYB_093470
   Rhea 22410, 22409; KEGG R01658; MetaNetX MNXR97512

15. Geranyltranstransferase, EC 2.5.1.10
   Geranyl diphosphate + Isopentenyl diphosphate -> Farnesyl diphosphate + Diphosphate  (cytosol)
   Genes: PCYB_093470
   Rhea 19361, 19364; KEGG R02003; MetaNetX MNXR99634

16. Pyridoxal 5-phosphate synthase, EC 4.3.3.6
   Glyceraldehyde 3-phosphate + L-Glutamine + D-Ribulose 5-phosphate <-> L-Glutamate + 3 H2O + H+ + Phosphate + Pyridoxal 5'-phosphate  (cytosol)
   Genes: PCYB_092230 and PCYB_113650
   KEGG R07456; MetaNetX MNXR103369

17. Gamma-glutamylcysteine synthetase, EC 6.3.2.2
   ATP + L-Cysteine + L-Glutamate -> ADP + Gamma-L-Glutamyl-L-cysteine + H+ + Phosphate  (cytosol)
   Genes: PCYB_072640
   Rhea 13285, 13287; KEGG R00894; MetaNetX MNXR100074

18. Glutathione synthetase, EC 6.3.2.3
   ATP + Gamma-L-Glutamyl-L-cysteine + Glycine -> ADP + Reduced glutathione + H+ + Phosphate  (cytosol)
   Genes: PCYB_102950
   Rhea 13558, 13557; KEGG R00497; MetaNetX MNXR100450

19. Glutathione oxidoreductase, EC 1.8.1.7
   Oxidized glutathione + H+ + Nicotinamide adenine dinucleotide phosphate - reduced <-> 2 Reduced glutathione + Nicotinamide adenine dinucleotide phosphate  (cytosol)
   Genes: (PCYB_073140 or PCYB_133740) or (PCYB_073140 or PCYB_133740)
   Rhea 11740, 11743; KEGG R00115; MetaNetX MNXR100098

20. Pyridoxal 5-phosphate phosphatase, EC 3.1.3.74
   H2O + Pyridoxal 5'-phosphate -> Phosphate + Pyridoxal  (cytosol)
   Genes: PCYB_143210 or PCYB_052660
   Rhea 20536, 20535; KEGG R00173; MetaNetX MNXR103368

21. Pyridoxal kinase, EC 2.7.1.35
   ATP + Pyridoxal -> ADP + H+ + Pyridoxal 5'-phosphate  (cytosol)
   Genes: PCYB_114110
   Rhea 10225, 10227; KEGG R00174; MetaNetX MNXR103361

22. Thiazole phosphate synthesis
   ATP + L-Cysteine + 1-deoxy-D-xylulose 5-phosphate + L-Tyrosine -> 4-Hydroxy-benzyl alcohol + 4-Methyl-5-(2-phosphoethyl)-thiazole + L-Alanine + AMP + CO2 + H2O + H+ + Diphosphate  (cytosol)
   Genes: (PCYB_032030 or PCYB_022210) and (PCYB_111520 or PCYB_122955)
   MetaNetX MNXR104858

23. Thiamine-phosphate diphosphorylase, EC 2.5.1.3
   2-Methyl-4-amino-5-hydroxymethylpyrimidine diphosphate + 4-Methyl-5-(2-phosphoethyl)-thiazole + H+ -> Diphosphate + Thiamin monophosphate  (cytosol)
   Genes: PCYB_114310 or PCYB_146530
   Rhea 22328, 22329; KEGG R03223; MetaNetX MNXR104908

24. Thiamine-phosphate kinase, EC 2.7.4.16
   ATP + Thiamin monophosphate <-> ADP + Thiamine diphosphate  (cytosol)
   Genes: PCYB_147570
   Rhea 15913, 15916; KEGG R00617; MetaNetX MNXR104907

25. Thiamin pyrophosphatase, EC 3.6.1.-, 3.6.1.15
   H2O + Thiamine diphosphate -> H+ + Phosphate + Thiamin monophosphate  (cytosol)
   Genes: PCYB_143210
   Rhea 27998, 28000; KEGG R00615; MetaNetX MNXR104756

26. Acidphosphatase, EC 3.1.3.2
   2 H2O + Thiamine diphosphate -> H+ + 2 Phosphate + Thiamin  (cytosol)
   Genes: PCYB_072560
   MetaNetX MNXR138860

27. 4-amino-4-deoxychorismate synthase, EC 2.6.1.85
   Chorismate + L-Glutamine -> 4-amino-4-deoxychorismate + L-Glutamate  (cytosol)
   Genes: PCYB_073000
   Rhea 11672, 11675; KEGG R01716; MetaNetX MNXR95440

28. 4-aminobenzoate synthase, EC 4.1.3.38
   4-amino-4-deoxychorismate -> 4-Aminobenzoate + H+ + Pyruvate  (cytosol)
   Genes: PCYB_125670
   Rhea 16201, 16203; KEGG R05553; MetaNetX MNXR95436

29. GTP cyclohydrolase I, EC 3.5.4.16
   GTP + H2O -> 2-Amino-4-hydroxy-6-(erythro-1,2,3-trihydroxypropyl)dihydropteridine triphosphate + Formate + H+  (cytosol)
   Genes: PCYB_144970
   Rhea 17476, 17473; KEGG R00424; MetaNetX MNXR100453

30. Guanosine-5'-triphosphate,3'-diphosphate diphosphatase, EC 3.6.1.40, 3.6.1.11
   Guanosine 3'-diphosphate 5'-triphosphate + H2O -> H+ + Phosphate + Guanosine 3',5'-bis(diphosphate)  (cytosol)
   Genes: PCYB_135430
   Rhea 13074, 13073; KEGG R03409; MetaNetX MNXR100099

31. Hydroxyethylthiazole kinase, EC 2.7.1.50
   4-Methyl-5-(2-hydroxyethyl)-thiazole + ATP -> 4-Methyl-5-(2-phosphoethyl)-thiazole + ADP + H+  (cytosol)
   Genes: (PCYB_114310 or PCYB_146530) or PCYB_113050 or PCYB_094950
   Rhea 24213, 24215; KEGG R04448; MetaNetX MNXR100611

32. Hydroxymethylpyrimidine kinase (ATP), EC 2.7.1.49
   4-Amino-5-hydroxymethyl-2-methylpyrimidine + ATP -> 4-Amino-2-methyl-5-phosphomethylpyrimidine + ADP + H+  (cytosol)
   Genes: PCYB_102130
   MetaNetX MNXR143164

33. Phosphomethylpyrimidine kinase, EC 2.7.4.7
   4-Amino-2-methyl-5-phosphomethylpyrimidine + ATP -> 2-Methyl-4-amino-5-hydroxymethylpyrimidine diphosphate + ADP  (cytosol)
   Genes: PCYB_102130
   MetaNetX MNXR143305

34. NAD kinase, EC 2.7.1.23
   ATP + Nicotinamide adenine dinucleotide -> ADP + H+ + Nicotinamide adenine dinucleotide phosphate  (cytosol)
   Genes: PCYB_072100
   Rhea 18631, 18632; KEGG R00104; MetaNetX MNXR101882

35. Nicotinamidase, EC 3.5.1.19
   H2O + Nicotinamide <-> Nicotinate + Ammonium  (cytosol)
   Genes: PCYB_082930
   Rhea 14545, 14547; KEGG R01268; MetaNetX MNXR101977

36. Nicotinic acid mononucleotide pyrophosphorylase, EC 6.3.4.21
   ATP + H2O + Nicotinate + 5-Phospho-alpha-D-ribose 1-diphosphate -> ADP + Nicotinate D-ribonucleotide + Phosphate + Diphosphate  (cytosol)
   Genes: PCYB_112890
   Rhea 36164, 36163; KEGG R01724; MetaNetX MNXR101909

37. Pantothenate kinase, EC 2.7.1.33
   ATP + (R)-Pantothenate -> D-4'-Phosphopantothenate + ADP + H+  (cytosol)
   Genes: PCYB_133660 or PCYB_132160
   Rhea 16376, 16375; KEGG R03018; MetaNetX MNXR103050

38. Phosphopantothenate-cysteine ligase, EC 6.3.2.5
   D-4'-Phosphopantothenate + CTP + L-Cysteine -> N-((R)-4-Phosphopantothenoyl)-L-cysteine + CMP + H+ + Diphosphate  (cytosol)
   Genes: PCYB_031970
   Rhea 19399, 19400; KEGG R04231; MetaNetX MNXR103119

39. Phosphopantothenoylcysteine decarboxylase, EC 4.1.1.36
   N-((R)-4-Phosphopantothenoyl)-L-cysteine + H+ -> CO2 + Pantetheine 4'-phosphate  (cytosol)
   Genes: PCYB_052580
   Rhea 16793, 16796; KEGG R03269; MetaNetX MNXR103098

40. Pantetheine-phosphate adenylyltransferase, EC 2.7.7.3
   ATP + H+ + Pantetheine 4'-phosphate -> Dephospho-CoA + Diphosphate  (cytosol)
   Genes: PCYB_011210
   Rhea 19803, 19802; KEGG R03035; MetaNetX MNXR95892

41. Porphobilinogen synthase, EC 4.2.1.24
   2 5-Amino-4-oxopentanoate -> 2 H2O + H+ + Porphobilinogen  (cytosol)
   Rhea 24064, 24066; KEGG R00036; MetaNetX MNXR103095

42. Hydroxymethylbilane synthase, EC 2.5.1.61, 4.3.1.8
   H2O + 4 Porphobilinogen -> Hydroxymethylbilane + 4 Ammonium  (cytosol)
   Rhea 13187, 13186; KEGG R00084; MetaNetX MNXR100658

43. Uroporphyrinogen-III synthase, EC 4.2.1.75
   Hydroxymethylbilane -> H2O + Uroporphyrinogen III  (cytosol)
   Rhea 18966, 18968; KEGG R03165; MetaNetX MNXR105139

44. Uroporphyrinogen decarboxylase (uroporphyrinogen III), EC 4.1.1.37
   4 H+ + Uroporphyrinogen III -> 4 CO2 + Coproporphyrinogen III  (cytosol)
   Rhea 19868, 19865; KEGG R03197; MetaNetX MNXR105140

45. Coproporphyrinogen oxidase (O2 required), EC 1.3.3.3
   Coproporphyrinogen III + 2 H+ + O2 -> 2 CO2 + 2 H2O + Protoporphyrinogen IX  (cytosol)
   Genes: PCYB_094790
   Rhea 18257, 18258; KEGG R03220; MetaNetX MNXR96880

46. Protoporphyrinogen oxidase (aerobic), EC 1.3.3.4
   1.5 O2 + Protoporphyrinogen IX -> 3 H2O + Protoporphyrin  (cytosol)
   Genes: PCYB_062220
   MetaNetX MNXR103128

47. Ferrochelatase, EC 4.99.1.1
   Fe2+ + Protoporphyrin -> 2 H+ + Protoheme  (cytosol)
   Rhea 22585, 22586; KEGG R00310; MetaNetX MNXR99471

48. Riboflavin kinase, EC 2.7.1.26
   ATP + Riboflavin -> ADP + FMN + H+  (cytosol)
   Genes: PCYB_112150
   Rhea 14360, 14359; KEGG R00549; MetaNetX MNXR103429

49. FMN adenylyltransferase, EC 2.7.7.2
   ATP + FMN + H+ -> Flavin adenine dinucleotide oxidized + Diphosphate  (cytosol)
   Genes: PCYB_082480
   Rhea 17239, 17240; KEGG R00161; MetaNetX MNXR95501

50. Hypothetical enyme, EC 3.1.3.74
   H2O + Pyridoxamine 5'-phosphate -> Phosphate + Pyridoxamine  (cytosol)
   Genes: PCYB_143210
   Rhea 25135, 25138; KEGG R02494; MetaNetX MNXR100763

51. Pyridoxamine kinase, EC 2.7.1.35
   ATP + Pyridoxamine -> ADP + H+ + Pyridoxamine 5'-phosphate  (cytosol)
   Genes: PCYB_114110
   Rhea 25104, 25106; KEGG R02493; MetaNetX MNXR103357

52. Pyridoxamine 5'-phosphate oxidase, EC 1.4.3.5
   H2O + O2 + Pyridoxamine 5'-phosphate -> Hydrogen peroxide + Ammonium + Pyridoxal 5'-phosphate  (cytosol)
   Genes: PCYB_125540
   Rhea 15818, 15819; KEGG R00277; MetaNetX MNXR103355

53. Pyridoxine 5'-phosphate oxidase, EC 1.4.3.5
   O2 + Pyridoxine 5'-phosphate -> Hydrogen peroxide + Pyridoxal 5'-phosphate  (cytosol)
   Genes: PCYB_125540
   Rhea 15151, 15149; KEGG R00278; MetaNetX MNXR102438

54. Pyridoxine 5-phosphate phosphatase, EC 3.1.3.74
   H2O + Pyridoxine 5'-phosphate -> Phosphate + Pyridoxine  (cytosol)
   Genes: PCYB_143210
   Rhea 25114, 25113; KEGG R01911; MetaNetX MNXR102440

55. Pyridoxine kinase, EC 2.7.1.35
   ATP + Pyridoxine -> ADP + H+ + Pyridoxine 5'-phosphate  (cytosol)
   Genes: PCYB_114110
   Rhea 25111, 25110; KEGG R01909; MetaNetX MNXR103362

Subsystem: Cofactor and Prosthetic Group Biosynthesis